# COPS7A
Organism: Homo sapiens
Identifier: Q9UBW8
Protein name: COP9 signalosome complex subunit 7a

Regulation collected from pathway and interaction resources:
- ATM (Serine-protein kinase ATM) acts on COPS7A [SPIKE; PMID 17525332]
- Binding partners, no direction known: COPS2 [HINT, HPRD, Lit-BM-17; PMID 10903862, 25043011, 26496610, 27029275, 33961781, 11285227, 11337588, 12628923, 26186194, 27833851]; COPS3 [HINT, HPRD, InnateDB, IntAct; PMID 20399188, 24421388, 25043011, 26496610, 27029275, 33961781, 11285227, 11337588, 9535219]; COPS4 [HINT, HPRD; PMID 19141280, 23086934, 25043011, 26496610, 27029275, 11285227, 11337588, 14647295, 9707402]; COPS5 [HINT, HPRD, Lit-BM-17; PMID 10903862, 11285227, 11337588, 19615732, 20399188, 25043011, 26496610, 27029275, 33961781, 12628923, 17403899, 17429597, 18850735, 19656241, 21145461, 26186194, 27833851]; COPS6 [HINT, Lit-BM-17; PMID 10903862, 19141280, 19615732, 23086934, 25043011, 26496610, 27029275, 33961781, 17403899, 21145461, 26186194, 27833851]; COPS8 [HINT, HPRD, Lit-BM-17; PMID 10903862, 25043011, 26496610, 27029275, 33961781, 11285227, 11337588, 17403899, 23213463, 27833851, 9707402]; CUL5 [HINT, HPRD; PMID 11337588, 33961781]; GPS1 [HINT, HPRD; PMID 20399188, 25043011, 27029275, 33961781, 11285227, 11337588]; NFE2L2 [HINT, HPRD; PMID 12020345, 32911434]; PPBP [HPRD, SPIKE; PMID 16169070]; TOM1L1 [HPRD, SPIKE; PMID 16169070]

Intercellular roles and location: intracellular